Thiobenzamide S-oxide (cpd14999) in ModelSEED biochemistry

formula C7H7NOS, charge 0, mass 153.0; SMILES NC(=S=O)c1ccccc1; InChIKey GZEKDPVRFJUKQC-UHFFFAOYSA-N

KEGG C16283

Formed in:
- NADPH + O2 + H+ + Thiobenzamide => H2O + NADP + Thiobenzamide S-oxide (rxn07627, EC 1.14.13.-)
Consumed in:
- NADPH + O2 + Thiobenzamide S-oxide => H2O + NADP + Thiobenzamide S,S-dioxide (rxn07628, EC 1.14.13.-)